Relations of Homo sapiens ZRSR2P1 in Comparative Toxicogenomics Database, through Pathway Commons
This database curates links between chemicals and genes. Its gene-to-gene pairs are inferred by rule, often only because both genes are linked to the same chemical, so the cited papers may not show a direct effect.

ZRSR2P1 has its expression controlled by INS [PMID 28628672].
ZRSR2P1 is affected by (-)-epigallocatechin 3-gallate [PMID 22079256]; 2,2',4,4'-Tetrabromodiphenyl ether [PMID 19095052]; 3-isobutyl-1-methyl-7H-xanthine [PMID 28628672]; FR900359 [PMID 37730182]; acetaldehyde [PMID 23416264]; bisphenol A [PMID 28628672]; dexamethasone [PMID 28628672]; indometacin [PMID 28628672]; nickel atom [PMID 25583101]; potassium chromate [PMID 22079256].